EC 3.2.1.177, alpha-D-xyloside xylohydrolase (SABIO-RK enzyme)
Other names: alpha-D-xyloside xylohydrolase; alpha-xylosidase
Class: Hydrolases > Glycosidases > Hydrolysing O-glycosyl compounds

Reactions measured:
- H2O + Maltose <-> 2 alpha-D-Glucose
- H2O + Maltotriose <-> alpha-D-Glucose + Maltose
- H2O + Isoprimeverose <-> alpha-D-Xylose + alpha-D-Glucose
- H2O + 4-Nitrophenyl beta-isoprimeverose <-> p-Nitrophenol + beta-Isoprimeverose
- H2O + 4-Nitrophenyl alpha-D-xyloside <-> alpha-D-Xylose + p-Nitrophenol
- H2O + p-Nitrophenyl-alpha-D-glucoside <-> alpha-D-Glucose + p-Nitrophenol
- H2O + p-Nitrophenol alpha-D-xylopyranoside <-> alpha-D-Xylose + p-Nitrophenol
- H2O + p-Nitrophenol alpha-D-glucopyranoside <-> alpha-D-Glucose + p-Nitrophenol
- H2O + Isoprimeverose <-> hydrolyzed Isoprimeverose
- H2O + XXXG <-> hydrolyzed XXXG
- H2O + XLLG <-> hydrolyzed XLLG